Reaction: Glycophosphatidylinositol (GPI)-anchored protein precursor (MNXM7401) [side 1] = Glycophosphatidylinositol (GPI)-anchored protein precursor (MNXM7401) [side 2]
Mass and charge balanced. Transport between compartments.
Compounds:
- Glycophosphatidylinositol (GPI)-anchored protein precursor (MNXM7401; biggM:pre_prot)

The same reaction in each source database:
- BiGG: Glycophosphatidylinositol (GPI)-anchored protein precursor [model boundary] = Glycophosphatidylinositol (GPI)-anchored protein precursor [endoplasmic reticulum]

Names: Sink pre prot LPAREN er RPAREN

Source identifiers: BiGG SK_pre_prot_r
MetaNetX MNXR143391
